NLGN3: pathway-derived functional interactions
Reactome functional interaction network. Organism: Homo sapiens.

- NLGN3 is functionally linked, without direction, to [same complex, shared input] CASK, DBNL, DLG2, DLG3, DLG4, DLGAP1, DLGAP2, DLGAP3, DLGAP4, EPB41, EPB41L2, EPB41L3, EPB41L5, GRM1, GRM5, HOMER1, HOMER2, HOMER3, NRXN1, NRXN2, NRXN3, SHANK1, SHANK2, SHANK3.